PIAS1 (protein inhibitor of activated STAT 1)
Homo sapiens, OmniPath curated transcription factor targets

Targets, with the resources that list them (6):
- CYP17A1 (cytochrome P450 family 17 subfamily A member 1): CollecTRI, TRRUST; PMID 21467194
- FABP2 (fatty acid binding protein 2): CollecTRI, TRRUST; PMID 22539995
- MUC1 (mucin 1, cell surface associated): CollecTRI, TRRUST; PMID 17717071
- PRMT1 (protein arginine methyltransferase 1): CollecTRI, TRRUST; PMID 19136629
- SI (sucrase-isomaltase): CollecTRI, TRRUST; PMID 22539995
- STAT1 (signal transducer and activator of transcription 1): CollecTRI, TRRUST; PMID 17940994, 19136629
